MNXR112222: CDP-4-dehydro-3,6-dideoxy-D-glucose 5-epimerase

Reaction: CDP-4-dehydro-3,6-dideoxy-D-glucose epimer (MNXM162669) = 2 H(+) (MNXM1) + CDP-4-dehydro-3,6-dideoxy-alpha-D-glucose (MNXM736332)
Mass and charge balanced.
Compounds:
- CDP-4-dehydro-3,6-dideoxy-D-glucose epimer (MNXM162669; chebi:81010), C15H23N3O14P2, charge 0, SMILES C[C@@H]1O[C@H](OP(=O)(O)OP(=O)(O)OC[C@H]2O[C@@H](N3C=CC(N)=NC3=O)[C@H](O)[C@@H]2O)[C@H](O)CC1=O
- H(+) (MNXM1; mnx:PROTON), H, charge 1, SMILES [H+]
- CDP-4-dehydro-3,6-dideoxy-alpha-D-glucose (MNXM736332; chebi:70783), C15H21N3O14P2, charge -2, SMILES C[C@H]1O[C@H](OP(=O)([O-])OP(=O)([O-])OC[C@H]2O[C@@H](N3C=CC(N)=NC3=O)[C@H](O)[C@@H]2O)[C@H](O)CC1=O
EC numbers: 5.1.3.-; 5.1.3.M5

The same reaction in each source database:
- KEGG R08708 (CDP-4-dehydro-3,6-dideoxy-D-glucose 5-epimerase; CDP-3,6-dideoxy-D-erythro-hexos-4-ulose 5-epimerase): CDP-4-dehydro-3,6-dideoxy-D-glucose <=> CDP-4-dehydro-3,6-dideoxy-D-glucose epimer
- MetaCyc RXN-9188: CDP-4-dehydro-3,6-dideoxy-alpha-D-glucose <=> CDP-3,6-dideoxy-D-glycero-4-hexulose
- ModelSEED rxn14203 (CDP-4-dehydro-3,6-dideoxy-D-glucose 5-epimerase; CDP-3,6-dideoxy-D-erythro-hexos-4-ulose 5-epimerase; R08708): CDP-4-dehydro-3,6-dideoxy-D-glucose = CDP-4-dehydro-3,6-dideoxy-D-glucose epimer
